Level of organisation: Tissue
Organ: liver
Upstream events: Increase, Liver fibrosis
Downstream events: Increase, Cirrhosis

Name: Increase, Regenerative nodule formation
Key event 2406, AOP-Wiki

Part of:
- Increased 11β-Hydroxysteroid dehydrogenase type 1 activity leading to MASLD progression via insulin resistance-associated mitochondrial dysfunction (AOP 624, as key event)
- Increased 11β-Hydroxysteroid dehydrogenase type 1 activity leading to MASLD progression via insulin resistance-associated oxidative stress (AOP 625, as key event)
- Increased 11β-Hydroxysteroid dehydrogenase type 1 activity leading to MASLD progression via insulin resistance-associated endoplasmic reticulum stress (AOP 626, as key event)
- Increased 11β-Hydroxysteroid dehydrogenase type 1 activity leading to MASLD progression via lipogenesis-associated mitochondrial dysfunction (AOP 627, as key event)
- Increased 11β-Hydroxysteroid dehydrogenase type 1 activity leading to MASLD progression via lipogenesis-associated oxidative stress (AOP 628, as key event)
- Increased 11β-Hydroxysteroid dehydrogenase type 1 activity leading to MASLD progression via lipogenesis-associated endoplasmic reticulum stress (AOP 629, as key event)